Curated chemical-gene interactions, Comparative Toxicogenomics Database
Organism: Chlorocebus aethiops

Effects on cell and tissue processes:
- the compound results in increased apoptotic process, in Fibroblasts, Cell Line (PMID 11281642)
- the compound results in increased autophagy, in Kidney, Epithelial Cells, Cell Line (PMID 16186256)

Compound: Lithium (MeSH D008094)
